trans-4-hydroxy-L-proline degradation I

Source: MetaCyc pathway diagram

Processes:
1. an electron-transfer quinone + Hyp => (3R,5S)-3-hydroxy-1-pyrroline-5-carboxylate + H+ + an electron-transfer quinol
   catalysed by: HsPOX1
2. H+ + (3R,5S)-3-hydroxy-1-pyrroline-5-carboxylate + H2O => L-4-hydroxyglutamate semialdehyde
3. L-4-hydroxyglutamate semialdehyde + H2O + NAD+ => NADH + erythro-4-hydroxy-L-glutamate + 2 H+
   catalysed by: Δ1-pyrroline-5-carboxylate dehydrogenase, mitochondrial; Δ1-pyrroline-5-carboxylate dehydrogenase [mitochondrial matrix]
4. 2-oxoglutarate + erythro-4-hydroxy-L-glutamate => glu + 4-hydroxy-2-oxoglutarate
   catalysed by: 4-hydroxyglutamate transaminase (needs or is activated by Mn2+) (inhibited by glutarate, N-ethylmaleimide, maleate, glu, phenylhydrazine, asp, p-chloromercuribenzoate, hydroxylamine); FABP-1
5. 4-hydroxy-2-oxoglutarate => pyruvate + glyoxylate
   catalysed by: 4-hydroxy-2-oxoglutarate aldolase; 4-hydroxy-2-ketoglutarate aldolase [mitochondrion] (inhibited by oxaloacetate [mitochondrion], hydroxypyruvate [mitochondrion], pyruvate [mitochondrion], 3-mercaptopyruvate [mitochondrion], 3-bromopyruvate [mitochondrion]); 4-hydroxy-2-oxoglutarate aldolase / 2-dehydro-3-deoxy-phosphogluconate aldolase

Identifier: HYDROXYPRODEG-PWY
